# NANOS3
Type: protein
Organism: Homo sapiens
Identifier: P60323
Protein name: Nanos homolog 3

Curated causal relations that act on it:
1. SOX17/POU5F1 (complex: POU5F1, SOX17) increases the expression of NANOS3 by transcriptional regulation.
  Evidence (PMID 31583686): Both SOX2 and SOX17 are able to partner with OCT4 and, as a consequence, recognize and bind specific binding motifs.6, 7 In human and mouse ESCs, SOX2/OCT4 bind to canonical motifs (CTTTGTCATGCAAAT-like), which are composite SOX (CATTGTC-like) and OCT (ATGCAAAT-like) motifs This way SOX17 and SOX2 regulate a common set of pluripotency and GC-related genes (PRDM14, DPPA4, TDGF1, NANOG, LIN28A, TRIM71, OTX2, PIM2) (Fig. 6). Additionally, in TCam-2 cells SOX17 binds to compressed motifs or SOX motifs (not bound by SOX2 in ECs), thereby regulating the PGC specifiers PRDM1 and TFAP2C, the GC-related genes NANOS3 and BMP7 and the cancer-related genes MYC and IGF1 (Fig. 6). In 2102EP cells, SOX2 further binds canonical elements or SOX motifs (not bound by SOX17 in TCam-2), regulating additional pluripotency genes (GDF3, LEFTY2, SALL4, SOX2 and POU5F1) (Fig. 6).
2. CCR4-NOT complex (complex: CNOT1, CNOT3, CNOT4, CNOT9, CNOT6L, TNKS1BP1, CNOT10, CNOT2, CNOT8, CNOT7, CNOT11, CNOT6) represses the expression of NANOS3 by post transcriptional regulation.
  Evidence (PMID 31320642; Homo sapiens): In addition to its role in bulk mRNA decay, CCR4-NOT can also catalyze the deadenylation or promote translational repression of specific mRNA targets to which it is recruited by RNA binding proteins, such as Nanos, Roquin and Puf/Pumilio proteins